Vmn1r185 (MGI:MGI:2159634)
GO-CAM causal activity model. Organism: Mus musculus.

Annotated activities:
- Vmn1r185 acts causally upstream of or within response to pheromone [PMID 11802169]
- Vmn1r185 has pheromone binding [PMID 11802169]
- Vmn1r185 has pheromone receptor activity [PMID 11802169]
Other statements:
- Vmn1r185 (located in plasma membrane) [PMID 11802169]